EC 2.7.7.49: RNA-directed DNA polymerase (BRENDA) (part 6 of 10)
Reaction: a 2'-deoxyribonucleoside 5'-triphosphate + DNAn = diphosphate + DNAn+1

Protein in Moloney murine leukemia virus: studied in [Bebenek 1993, Verma 1977, Chu 1992, Lavignon 1989, Roth 1985, Das 2004, Ammar 2008, Araujo 2008, Bertil 2008, Bourguignon 2008, Bilate 2008, Arai 2008, Balado 2008, Antonitsis 2008, Tzertzinis 2008, Konishi 2013, Yasukawa 2012, Ndongwe 2012, Baranauskas 2012, Konishi 2014]; gag-pol (P03355) [Liu 2006]
Natural substrates and products in Moloney murine leukemia virus: deoxynucleoside triphosphate + DNAn -> diphosphate + DNAn+1 (the enzyme appears to be required very early after infection to synthesize proviral DNA) [Verma 1977]; deoxynucleoside triphosphate + DNAn -> diphosphate + DNAn+1 [Konishi 2013, Yasukawa 2012, Ndongwe 2012]
Substrates and products in Moloney murine leukemia virus: deoxynucleoside triphosphate + DNAn -> diphosphate + DNAn+1 [Bebenek 1993, Verma 1977, Chu 1992, Lavignon 1989, Roth 1985, Ammar 2008, Araujo 2008, Bertil 2008, Bourguignon 2008, Bilate 2008, Arai 2008, Balado 2008, Antonitsis 2008]; deoxynucleoside triphosphate + DNAn -> diphosphate + DNAn+1 (wild-type Moloney murine leukemia virus reverse transcriptase selectively uses deoxyribonucleotides over ribonucleotides as substrates) [Liu 2006]; dTTP + poly(rA)/(dT)18 -> ? [Liu 2006]; dTTP + DNAn -> diphosphate + DNAn+1 (incorporation of dTTP into poly(rA)-p(dT)15) [Konishi 2013]; HIV-1 RT has high substrate affinity and low susceptibility to formamide [Konishi 2013]; dTTP + DNAn -> diphosphate + DNAn+1 (incorporation of dTTP into poly(rA)-p(dT)45) [Yasukawa 2012]; deoxynucleoside triphosphate + DNAn -> diphosphate + DNAn+1 (Td26/50-Cy3-Pd18b) [Ndongwe 2012]; RNA-DNA hybrid substrate preparation by annealing the RNA oligonucleotide LA-237 with a 1.2fold excess of the complementary DNA oligonucleotide JV-08 [Baranauskas 2012]
Metals and ions in Moloney murine leukemia virus: Mg2+ (divalent cation required, Mg2+ supports DNA synthesis to a much lower degree than Mn2+, optimal activity at 0.5 mM) [Roth 1985]; Mn2+ (divalent cation required, maximal activity at 0.5-1.0 mM MnCl2) [Roth 1985]; NaCl (maximal DNA synthesis on poly(rA)*oligo(dT) occurs in presence of 60-80 mM NaCl) [Roth 1985]; Mg2+ (required) [Konishi 2013, Ndongwe 2012, Baranauskas 2012]
Activators (+) in Moloney murine leukemia virus: DMSO (activation at 5-15% v/v) [Konishi 2013]
Inhibitors (-) in Moloney murine leukemia virus: (+)-catechin [Chu 1992]; (+)-taxifolin [Chu 1992]; (-)-epicatechin [Chu 1992]; fisetin [Chu 1992]; flavanonol (low inhibition) [Chu 1992]; flavone (low inhibition) [Chu 1992]; flavonol [Chu 1992]; kaempferol [Chu 1992]; simultaneous presence of free hydroxyl groups at position 3 and 4' enhance the reverse transcriptase inhibitory activity. Replacement of the 3-hydroxyl group with a monosaccharide or of the 4'-hydroxyl group with a Me group reduces inhibitory activity. The double bond at position 2 and 3 of the flavonoids pyrone ring is not essential for inhibiting reverse transcriptase activity [Chu 1992]; morin [Chu 1992]; myricetin [Chu 1992]; quercetin [Chu 1992]; alpha-amomeric oligonucleotides (inhibit reaction with either homopolymeric or heteropolymeric substrates) [Lavignon 1989]; alpha-d(A)15 (0.032 mM, inhibits 50% of the RNA dependent DNA polymerase activity, reaction with poly(U) as template) [Lavignon 1989]; alpha-d(T)16 (0.08 mM, 50% inhibition of RNA dependent DNA polymerase activity when 0.0075 mM beta-pd(T)12-18 as primer, poly(A) as template) [Lavignon 1989]; Mg2+ (above 0.5 mM. Addition of Mg2+ to a reaction mixture that already contains Mn2+ does not inhibit the Mn2+-dependent synthesis) [Roth 1985]; Mn2+ (above 2 mM) [Roth 1985]; NEM [Roth 1985]; phosphate (5 mM, reduced to 73% of maximal activity. 40 mM, reduced to 14% of maximal activity) [Roth 1985]; 2',3'-dehydro-2',3'-deoxythymidine triphosphate (i.e. stavudine triphosphate) [Ndongwe 2012]; 3'-azido-3'-deoxythymidine [Ndongwe 2012]; 4'-ethynyl-2-amino-2'-deoxyadenosine triphosphate [Ndongwe 2012]; 4'-ethynyl-2-fluoro-2'-deoxyadenosine triphosphate [Ndongwe 2012]; adefovir diphosphate [Ndongwe 2012]; lamivudine triphosphate [Ndongwe 2012]; the enzyme is highly susceptible to some nucleoside RT inhibitors, including translocation deficient RT inhibitors, but not to non-nucleoside RT inhibitors, e.g. TMC-125 and efavirenz, due to lack of two tyrosine residues involved in binding in enzymes from other virus [Ndongwe 2012]; Tenofovir [Ndongwe 2012]; tenofovir diphosphate [Ndongwe 2012]
IC50 in Moloney murine leukemia virus: 0.00018 mM for 4'-ethynyl-2-amino-2'-deoxyadenosine triphosphate (pH 7.8, 37°C) [Ndongwe 2012]; 0.00029 mM for 4'-ethynyl-2-fluoro-2'-deoxyadenosine triphosphate (pH 7.8, 37°C) [Ndongwe 2012]; 0.00102 mM for adefovir diphosphate (pH 7.8, 37°C) [Ndongwe 2012]; 0.00151 mM for tenofovir diphosphate (pH 7.8, 37°C) [Ndongwe 2012]; 0.00237 mM for 2',3'-dehydro-2',3'-deoxythymidine triphosphate (pH 7.8, 37°C) [Ndongwe 2012]; 0.01 mM for lamivudine triphosphate (pH 7.8, 37°C) [Ndongwe 2012]
KM in Moloney murine leukemia virus: 0.00503 mM for poly(rA)/(dT)18 (mutant enzyme Q84A) [Liu 2006]; 0.01005 mM for dTTP (mutant enzyme Q84A) [Liu 2006]; 0.01137 mM for dTTP (mutant enzyme Q84A) [Liu 2006]; 0.01171 mM for poly(rA)/(dT)18 (wild-type enzyme) [Liu 2006]; 0.01294 mM for dTTP (mutant enzyme F155H) [Liu 2006]; 0.01304 mM for dTTP (wild-type enzyme) [Liu 2006]; Michaelis-Menten kinetics, overview [Konishi 2013]; 0.0056 mM for DNAn (pH 8.3, 25°C, recombinant enzyme) [Konishi 2013]; 0.25 mM for dTTP (pH 8.3, 25°C, recombinant enzyme) [Konishi 2013]; Michaelis-Menten kinetics [Yasukawa 2012]; 0.0056 mM for DNAn (pH 8.2, 37°C, recombinant enzyme, substrate is poly(rA)-p(dT)45) [Yasukawa 2012]; 0.25 mM for dTTP (pH 8.2, 37°C, recombinant enzyme) [Yasukawa 2012]; steady-state kinetics of nucleotide incorporation and DNA binding affinity using pre-steady state kinetics, DNA binding affinity using pre-steady state kinetics, overview [Ndongwe 2012]
kcat in Moloney murine leukemia virus: 29 s-1 for dTTP (pH 8.3, 25°C, recombinant enzyme) [Konishi 2013]; 29 s-1 for DNAn (pH 8.3, 25°C, recombinant enzyme) [Konishi 2013]; 29 s-1 for DNAn (pH 8.2, 37°C, recombinant enzyme, substrate is poly(rA)-p(dT)45) [Yasukawa 2012]; 35 s-1 for dTTP (pH 8.2, 37°C, recombinant enzyme) [Yasukawa 2012]
Function in Moloney murine leukemia virus: malfunction (kinetics of mismatch incorporation, overview) [Ndongwe 2012]; specifically the active site aspartates in motifs A and C, D150, D224, D225 in MoMLV RT, are conserved in the RT [Ndongwe 2012]
Localisation in Moloney murine leukemia virus: viral nucleocapsid [Verma 1977]
Variants in Moloney murine leukemia virus: construction of deletions at the 3' terminus of the gene results in a 4fold increase in the level of the reverse transcriptase activity in the soluble fraction of crude lysates [Roth 1985]; F155V (the mutation increase the affinity of the enzyme for ribonucleotides, without affecting the Vmax for catalysis, and thereby conferrs to the enzyme significant RNA polymerase activity) [Liu 2006]; Q84A (mutant enzyme displays higher DNA polymerase activities than wild-type enzyme. Vmax of Q84AH using dTTP as a substrate is about three times that of wild-type value, whereas the Km values are very similar) [Liu 2006]; Q84A/F155V (Q84A mutation further improves RNA polymerase and DNA polymerase activity of mutant F155V) [Liu 2006]; Q84N (mutant enzyme displays higher DNA polymerase activities than wild-type enzyme) [Liu 2006]; K103R (site-directed mutagenesis, the mutant is resistant to inhibition by tenofovir and 3'-azido-3'-deoxythymidine) [Ndongwe 2012]; Q190M (site-directed mutagenesis, the mutant is resistant to inhibition by tenofovir and 3'-azido-3'-deoxythymidine) [Ndongwe 2012]; A502V (site-directed mutagenesis, the mutant shows decreased thermostability and -performance compared to the wild-type enzyme) [Baranauskas 2012]; A644V (site-directed mutagenesis, the mutant shows decreased thermostability and -performance compared to the wild-type enzyme) [Baranauskas 2012]; D200N (site-directed mutagenesis, the mutant shows increased thermostability and -performance compared to the wild-type enzyme) [Baranauskas 2012]; D200N/L603W/T330P/L139P/E607K (site-directed mutagenesis, highly processive and thermostable multiply-mutated M-MuLV RT variant with 65fold improvement in comparison to the wild-type enzyme, the maximum temperature of the full-length cDNA synthesis is raised to 62°C, compared to 45°C for the wild-type enzyme) [Baranauskas 2012]; E607K (site-directed mutagenesis, the mutant shows increased thermostability and -performance compared to the wild-type enzyme) [Baranauskas 2012]; F625S (site-directed mutagenesis, the mutant shows decreased thermostability and -performance compared to the wild-type enzyme) [Baranauskas 2012]; H126R (site-directed mutagenesis, the mutant shows increased thermostability and -performance compared to the wild-type enzyme) [Baranauskas 2012]; K658R (site-directed mutagenesis, the mutant shows decreased thermostability and -performance compared to the wild-type enzyme) [Baranauskas 2012]
Variants in Moloney murine leukemia virus: L139P (site-directed mutagenesis, the mutant shows increased thermostability and -performance compared to the wild-type enzyme) [Baranauskas 2012]; L333Q (site-directed mutagenesis, the mutant shows increased thermostability and -performance compared to the wild-type enzyme) [Baranauskas 2012]; L603W (site-directed mutagenesis, the mutant shows increased thermostability and -performance compared to the wild-type enzyme) [Baranauskas 2012]; L671P (site-directed mutagenesis, the mutant shows decreased thermostability and -performance compared to the wild-type enzyme) [Baranauskas 2012]; M428L (site-directed mutagenesis, the mutant shows decreased thermostability and -performance compared to the wild-type enzyme) [Baranauskas 2012]; generation of enzyme mutants with increased thermostability using compartmentalized ribosome display evolution in vitro technique, overview. Identification of a large set of mutations that enable cDNA synthesis at elevated temperatures. Altered substrate-binding affinity and progressivity of mutant enzymes, overview [Baranauskas 2012]; N649S (site-directed mutagenesis, the mutant shows decreased thermostability and -performance compared to the wild-type enzyme) [Baranauskas 2012]; P130S (site-directed mutagenesis, the mutant shows increased thermostability and -performance compared to the wild-type enzyme) [Baranauskas 2012]; P65S (site-directed mutagenesis, the mutant shows increased thermostability and -performance compared to the wild-type enzyme) [Baranauskas 2012]; T287A (site-directed mutagenesis, the mutant shows increased thermostability and -performance compared to the wild-type enzyme) [Baranauskas 2012]; T330P (site-directed mutagenesis, the mutant shows increased thermostability and -performance compared to the wild-type enzyme) [Baranauskas 2012]; W388R (site-directed mutagenesis, the mutant shows increased thermostability and -performance compared to the wild-type enzyme) [Baranauskas 2012]; Y344H (site-directed mutagenesis, the mutant shows decreased thermostability and -performance compared to the wild-type enzyme) [Baranauskas 2012]; D524A mutant exhibits similar dissociation constants for heteropolymeric DNA/DNA (2.9-6.5 nM) and RNA/DNA complexes (1.2-2.9 nM) like wild-type. Unlike the WT, the mutant enzymes is devoid of RNase H activity, and not able to degrade RNA in RNA/DNA complexes [Konishi 2014]; E286R mutant exhibits similar dissociation constants for heteropolymeric DNA/DNA (2.9-6.5 nM) and RNA/DNA complexes (1.2-2.9 nM) like wild-type. Unlike the WT, the mutant enzymes is devoid of RNase H activity, and not able to degrade RNA in RNA/DNA complexes [Konishi 2014]
Variants in Moloney murine leukemia virus: E286R/E302K/L435R/D524A mutant exhibits similar dissociation constants for heteropolymeric DNA/DNA (2.9-6.5 nM) and RNA/DNA complexes (1.2-2.9 nM) like wild-type. Unlike the WT, the mutant enzymes is devoid of RNase H activity, and not able to degrade RNA in RNA/DNA complexes [Konishi 2014]; E302K mutant exhibits similar dissociation constants for heteropolymeric DNA/DNA (2.9-6.5 nM) and RNA/DNA complexes (1.2-2.9 nM) like wild-type. Unlike the WT, the mutant enzymes is devoid of RNase H activity, and not able to degrade RNA in RNA/DNA complexes [Konishi 2014]; L435R mutant exhibits similar dissociation constants for heteropolymeric DNA/DNA (2.9-6.5 nM) and RNA/DNA complexes (1.2-2.9 nM) like wild-type. Unlike the WT, the mutant enzymes is devoid of RNase H activity, and not able to degrade RNA in RNA/DNA complexes [Konishi 2014]
Subunits in Moloney murine leukemia virus: three polypeptides of 60000 Da, 68000 Da and 82000 Da are detected by SDS-PAGE. It seems likely that the 68000 Da and the 60000 Da polypeptide are degradation products of the 82000 Da polypeptide [Verma 1977]; monomer (1 * 71000, SDS-PAGE) [Roth 1985]; dimer [Konishi 2013]
Molecular weight in Moloney murine leukemia virus: 71000 Da (glycerol gradient centrifugation) [Roth 1985]
pH optimum in Moloney murine leukemia virus: 8.3 (assay at) [Konishi 2013, Baranauskas 2012]; 8.2 (assay at) [Yasukawa 2012]; 7.8 (assay at) [Ndongwe 2012]
Temperature optimum in Moloney murine leukemia virus: 25-37 °C (assay at) [Konishi 2013]; 37 °C (assay at) [Yasukawa 2012, Ndongwe 2012]; 25 °C (assay at) [Baranauskas 2012]
Thermal stability in Moloney murine leukemia virus: 42 °C (15 min, 50% loss of activity) [Roth 1985]; 70 °C (15 min, complete inactivation) [Roth 1985]; 50 °C (thermal inactivation half-life of point mutants at 50°C, overview) [Baranauskas 2012]
Organic solvents in Moloney murine leukemia virus: DMSO (stable up to 15% v/v, 50% activation at 5-15% v/v, inactivation at 25% v/v) [Konishi 2013]; formamide (50% loss of activity at 17.5% v/v, inactivation at 15% v/v) [Konishi 2013]
Crystal structure in Moloney murine leukemia virus: crystal structure of the full-length Moloney murine leukemia virus reverse transcriptase at 3.0 A resolution, hanging-drop vapour-diffusion method [Das 2004]
Cloning in Moloney murine leukemia virus: construction of a gene fusion expressing stable fusion protein, expression in Escherichia coli. The resulting gene fusion consists of an open reading frame encoding 698 amino acids. The first 18 amino acids at the N terminus are encoded by the trpE gene, followed by 7 amino acids which are encoded by the pol gene but are not part of the reverse transcriptase. The subsequent 664 amino acids are encoded by the pol gene and the terminal 9 amino acids by pBR322. Construction of deletions at the 3' terminus of the gene results in a 4fold increase in the level of the reverse transcriptase activity in the soluble fraction of crude lysates [Roth 1985]; recombinantly expressed in Escherichia coli [Liu 2006]; expression of His-tagged MMLV RT in Escherichia coli strain BL21(DE3) [Konishi 2013]; expression of the C-terminally His6-tagged enzyme in Escherichia coli strain BL21(DE3) [Yasukawa 2012]; His-tagged enzyme expression in Escherichia coli strain BL21-pLysS [Ndongwe 2012]; expression in Escherichia coli [Konishi 2014]
Purification in Moloney murine leukemia virus: recombinant [Liu 2006]; recombinant His-tagged MMLV RT from Escherichia coli strain BL21(DE3) by ammonium sulfate fractionation, dialysis, anion exchange and nickel affinity chromatography [Konishi 2013]; recombinant His-tagged enzyme from Escherichia coli strain BL21-pLysS by nickel affinity chromatography and gel filtration [Ndongwe 2012]
Names used in Moloney murine leukemia virus: reverse transcriptase [Ammar 2008, Araujo 2008, Bertil 2008, Arai 2008, Balado 2008, Konishi 2013]; iScript enzyme (commercial name) [Bertil 2008]; SUPERSCRIPT II reverse transcriptase (commercial preparation) [Bourguignon 2008]; SuperScript I reverse transcriptase (commercial preparation) [Bilate 2008]; Superscript II (commercial preparation) [Arai 2008]; SUPERSCRIPT II reverse transcriptase [Antonitsis 2008]; reverse transcriptase (multifunctional enzyme but mainly used as RNA-directed DNA polymerase) [Tzertzinis 2008]; RNA-dependent DNA polymerase [Tzertzinis 2008]; MMLV RT [Konishi 2013, Yasukawa 2012]; Moloney murine leukemia virus RT [Konishi 2013, Ndongwe 2012]; RT [Konishi 2013]; MoMLV RT [Ndongwe 2012]; M-MuLV reverse transcriptase [Baranauskas 2012]; Moloney Murine leukemia virus reverse transcriptase [Baranauskas 2012]

Protein in Homo sapiens: DNA polymerase Pol gamma also catalyzes reverse transcription with a slightly higher efficiency than HIV-1 reverse transcriptase [Murakami 2003]; human LINE-1 ORF2, which encodes reverse transcriptase, is inserted into a baculovirus shuttle vector and expressed in SF21 cells [Piskareva 2003]; studied in [Lee 2007, Bollmann 2008, Bertram 2008, Akutagawa 2008, Bennett 2008, Baek 2008, Beatty 2008, Bermudez 2008, Adachi 2008, Ait-Mohand 2008, Agaimy 2008, Adekar 2008, Bartolo 2008, Berletch 2008, Bedard 2008, Botchkina 2008, Alves 2008, Anedchenko 2008, Azman 2008, Biray 2008]
Natural substrates and products in Homo sapiens: deoxynucleoside triphosphate + DNAn -> diphosphate + DNAn+1 (DNA polymerase Pol gamma also catalyzes reverse transcription with a slightly higher efficiency than HIV-1 reverse transcriptase. RNA-primed DNA synthesis activity is required for initiation of mtDNA replication. Poly gamma holoenzyme is capable of performing this reaction at a physiologically releavant rate) [Murakami 2003]; the reverse transcriptase activity of DNA polymerase gamma is not likely to contribute significantly to the biology of mitochondrial DNA replication [Lee 2007]; telomerase function comprises lengthening of telomeres, enhancement of DNA repair, promotion of cell growth, modulation of mitochondrial functions under oxidative stress, inhibition of apoptosis, promotion of stem cell proliferation, suppression of DNA damage checkpoints [Bollmann 2008]
Substrates and products in Homo sapiens: deoxynucleoside triphosphate + DNAn -> diphosphate + DNAn+1 (DNA polymerase Pol gamma also catalyzes reverse transcription with a slightly higher efficiency than HIV-1 reverse transcriptase) [Murakami 2003]; deoxynucleoside triphosphate + DNAn -> diphosphate + DNAn+1 (DNA synthesis of the recombinant enzyme is higher on poly(rA)*oligo(dT)12 than on poly(rC)*oligo(dG). The activity on poly[d(A-T)] is noticeably lower than that on poly(rA)*oligo(dT)12) [Piskareva 2003]; the reverse transcriptase activity of DNA polymerase gamma: in comparison with the kinetic parameters observed with a DNA template, the rate of correct deoxynucleotide incorporation is reduced 25fold, whereas the dissociation constant for nucleotide binding is increased 4fold [Lee 2007]; deoxynucleoside triphosphate + DNAn -> diphosphate + DNAn+1 [Bollmann 2008, Bertram 2008, Akutagawa 2008, Bennett 2008, Bermudez 2008, Adachi 2008, Ait-Mohand 2008, Agaimy 2008, Adekar 2008, Bartolo 2008, Berletch 2008, Bedard 2008, Botchkina 2008, Alves 2008, Anedchenko 2008, Azman 2008, Biray 2008]
Metals and ions in Homo sapiens: K+ (maximal incorporation of dTTP into poly(rA) template primed with oligo(dT)12 with 50 mM KCl) [Piskareva 2003]; Mg2+ (divalent metal ion required, enzyme has a preference for Mg2+ over Mn2+. Activity on poly(rA)*oligo(dT)12 is almost 3fold higher with Mg2+ than with Mn2+) [Piskareva 2003]; Mn2+ (divalent metal ion required, enzyme has a preference for Mg2+ over Mn2+. Activity on poly(rA)*oligo(dT)12 is almost 3fold higher with Mg2+ than with Mn2+. Maximal dTTP incorporation into poly(rA)*oligo(dT)12 occurs between 0.3 and 0.6 mM MnCl2) [Piskareva 2003]; NaCl (maximal incorporation of dTTP into poly(rA) template primed with oligo(dT)12 at 100 mM NaCl) [Piskareva 2003]
Activators (+) in Homo sapiens: dithiothreitol (maximal incorporation of dTTP into poly(rA) template primed with oligo(dT)12 with 10 mM dithiothreitol) [Piskareva 2003]; pontin (pontin interacts with TERT and dyskerin and is critical for telomerase activity and for the accumulation of TERC and dyskerin) [Baek 2008]; reptin (reptin interacts with TERT and dyskerin and is critical for telomerase activity and for the accumulation of TERC and dyskerin) [Baek 2008]; Epidermal growth factor (exogenous epidermal growth factor activates TERT gene transcription, epidermal growth factor-induced TERT activity is ERK 1/2-dependent) [Bermudez 2008]; betapapillomavirus E6 protein 16E6 (activates telomerase, NFX1-91 protein is important for telomerase activation by betapapillomavirus E6 protein 16E6) [Bedard 2008]; betapapillomavirus E6 protein 38E6 (activates telomerase) [Bedard 2008]; betapapillomavirus E6 protein E6AP (important for telomerase activation by betapapillomavirus E6 protein 16E6) [Bedard 2008]; beta-E6 proteins 5E6, 8E6, 20E6, and 22E6, exhibit low or background levels of telomerase activity [Bedard 2008]; NFX-91 (complex formation between betapapillomavirus E6 proteins E6, E6AP, and NFX1-91 is a critical step in mediating telomerase activation) [Bedard 2008]; frequent activation of TERT expression is not associated with gene amplification [Anedchenko 2008]
Inhibitors (-) in Homo sapiens: Mn2+ (above 1 mM MnCl2) [Piskareva 2003]; early growth response-1 (overexpressio nof early growth response-1 decreases TERT protein production as well TERT mRNA transcription) [Akutagawa 2008]; stavudine (potent inhibitor) [Ait-Mohand 2008]; (-)-epigallocatechin-3-gallate (exposure to (-)-epigallocatechin-3-gallate reduces cellular proliferation and induced apoptosis in both MCF-7 and HL60 cells in vitro, although TERT mRNA expression is decreased only in MCF-7 cells) [Berletch 2008]
Localisation in Homo sapiens: cytosol [Bollmann 2008]; mitochondrion [Bollmann 2008]; nucleus [Bollmann 2008]
Source tissue in Homo sapiens: cervical cancer cell [Akutagawa 2008]; breast cancer cell [Beatty 2008]; colonic adenocarcinoma cell [Beatty 2008]; kidney adenocarcinoma cell [Beatty 2008]; melanoma cell [Beatty 2008]; TERT is overexpressed in more than 85% of human cancers [Beatty 2008]; pancreatic cancer cell [Beatty 2008]; prostate adenocarcinoma cell [Beatty 2008]; T-lymphocyte [Beatty 2008]; ovary [Bermudez 2008]; ovary cancer cell [Bermudez 2008]; hematopoietic stem cell [Adachi 2008]; hepatic stellate cell [Adachi 2008]; gastrointestinal stromal tumor cell (gastrointestinal stromal tumors overexpress the catalytic subunit of the human telomerase reverse transcriptase) [Agaimy 2008]; HL-60 cell [Berletch 2008]; MCF-7 cell [Berletch 2008]; HFK cell [Bedard 2008]; keratinocyte [Bedard 2008]; colorectal cancer cell [Botchkina 2008]; epithelial cell [Botchkina 2008]; HCT-116 cell [Botchkina 2008]; PC-3 cell [Botchkina 2008]; cervical squamous cell carcinoma cell [Anedchenko 2008]; squamous cell carcinoma cell [Anedchenko 2008]; gingival fibroblast [Biray 2008]
Post-translational modification in Homo sapiens: ribonucleoprotein [Alves 2008]
Subunits in Homo sapiens: heterodimer [Bertram 2008]; monomer [Alves 2008]
pH optimum in Homo sapiens: 8 (maximal incorporation of dTTP into poly(rA) template primed with oligo(dT)12) [Piskareva 2003]
Temperature optimum in Homo sapiens: 37 °C [Piskareva 2003]
Temperature range in Homo sapiens: 23-47 °C (23°C: about 30% of maximal activity, 47°C: about 15% of maximal activity) [Piskareva 2003]
Thermal stability in Homo sapiens: heat sensitive enzyme [Bennett 2008]
Storage in Homo sapiens: -70°C, 50% glycerol, stable for more than 12 months [Piskareva 2003]; -85 to -75°C, in frozen cells or tissues, at least one year, remains stable [Bennett 2008]
Cloning in Homo sapiens: human LINE-1 ORF2, which encodes reverse transcriptase, is inserted into a baculovirus shuttle vector and expressed in SF21 cells [Piskareva 2003]; ectopic expression in the heterohybridoma cell line K6H6/B5 [Adekar 2008]
Application in Homo sapiens: medicine (gene inhibition causing reduction of telomerase reverse transcriptase activity may provide a basis for cancer therapeutics) [Bennett 2008]; medicine (telomerase is a universal tumor antigen) [Beatty 2008]; medicine (target in HIV therapy) [Ait-Mohand 2008]; medicine (telomerase activity in exfoliated/disseminated epithelial cells can be used as a reliable marker for gastrointestinal cancers) [Botchkina 2008]
Names used in Homo sapiens: reverse transcriptase [Bollmann 2008]; telomerase (telomerase lengthens telomeres by its reverse transcriptase activity) [Bollmann 2008]; TERT [Bollmann 2008, Akutagawa 2008, Bennett 2008, Baek 2008, Beatty 2008, Bermudez 2008, Adachi 2008, Agaimy 2008, Adekar 2008, Berletch 2008, Botchkina 2008, Alves 2008, Anedchenko 2008, Azman 2008, Biray 2008]; telomerase (telomeres are synthesized and maintained by telomerase, a heterodimeric enzyme with an RNA template subunit (TERC) and a catalytic protein component (TERT)) [Bertram 2008]; TERT (catalytic protein component of telomerase) [Bertram 2008]; telomerase reverse transcriptase [Akutagawa 2008, Bennett 2008, Baek 2008, Bermudez 2008, Adachi 2008, Agaimy 2008, Adekar 2008, Berletch 2008, Alves 2008, Anedchenko 2008, Azman 2008]; telomerase (telomerase is composed of three essential components: the telomerase reverse transcriptase, the telomerase RNA component, and the TERC-binding protein dyskerin) [Baek 2008]; telomerase [Beatty 2008, Bedard 2008, Botchkina 2008, Biray 2008]; telomerase reverse transcriptase (catalytic subunit of telomerase) [Beatty 2008]; nucleoside reverse transcriptase [Ait-Mohand 2008]

References:
[Bebenek 1993] Bebenek, K.; Kunkel, T.A. The fidelity of retroviral reverse transcriptases (1993), Cold Spring Harbor Monogr. Ser., 23, 85-102.
[Verma 1977] Verma, I.M. The reverse transcriptase (1977), Biochim. Biophys. Acta, 473, 1-38.
[Chu 1992] Chu, S.C.; Hsieh, Y.S.; Lin, J.Y. Inhibitory effects of flavonoids on Moloney murine leukemia virus reverse transcriptase activity (1992), J. Nat. Prod., 55, 179--183.
[Murakami 2003] Murakami, E.; Feng, J.Y.; Lee, H.; Hanes, J.; Johnson, K.A.; Anderson, K.S. Characterization of novel reverse transcriptase and other RNA-associated catalytic activities by human DNA polymerase gamma: importance in mitochondrial DNA replication (2003), J. Biol. Chem., 278, 36403-36409.
[Lavignon 1989] Lavignon, M.; Bertrand, J.R.; Rayner, B.; Imbach, J.L.; Malvy, C.; Paoletti, C. Inhibition of Moloney murine leukemia virus reverse transcriptase by alpha-anomeric oligonucleotides (1989), Biochem. Biophys. Res. Commun., 161, 1184-1190.
[Roth 1985] Roth, M.J.; Tanese, N.; Goff, S.P. Purification and characterization of murine retroviral reverse transcriptase expressed in Escherichia coli (1985), J. Biol. Chem., 260, 9326-9335.
[Piskareva 2003] Piskareva, O.; Denmukhametova, S.; Schmatchenko, V. Functional reverse transcriptase encoded by the human LINE-1 from baculovirus-infected insect cells (2003), Protein Expr. Purif., 28, 125-130.
[Das 2004] Das, D.; Georgiadis, M.M. The crystal structure of the monomeric reverse transcriptase from Moloney murine leukemia virus (2004), Structure, 12, 819-829.
[Liu 2006] Liu, S.; Goff, S.P.; Gao, G. Gln(84) of moloney murine leukemia virus reverse transcriptase regulates the incorporation rates of ribonucleotides and deoxyribonucleotides (2006), FEBS Lett., 580, 1497-1501.
[Lee 2007] Lee, H.R.; Johnson, K.A. Fidelity and processivity of reverse transcription by the human mitochondrial DNA polymerase (2007), J. Biol. Chem., 44, 31982-31989.
[Ammar 2008] Ammar, M.; Mokni, M.; Boubaker, S.; El Goaied, A.; Ben Osman, A.; Louzir, H. Involvement of granzyme B and granulysin in the cytotoxic response in lichen planus (2008), J. Cutan. Pathol., 35, 630-634.
[Bollmann 2008] Bollmann, F.M. The many faces of telomerase: emerging extratelomeric effects (2008), Bioessays, 30, 728-732.
[Bertram 2008] Bertram, C.; Hass, R. Cellular responses to reactive oxygen species-induced DNA damage and aging (2008), Biol. Chem., 389, 211-220.
[Araujo 2008] Araujo, D.B.; Langoni, H.; Almeida, M.F.; Megid, J. Heminested reverse-transcriptase polymerase chain reaction (hnRT-PCR) as a tool for rabies virus detection in stored and decomposed samples (2008), BMC Res. Notes, 1, 17.
[Akutagawa 2008] Akutagawa, O.; Nishi, H.; Kyo, S.; Terauchi, F.; Yamazawa, K.; Higuma, C.; Inoue, M.; Isaka, K. Early growth response-1 mediates downregulation of telomerase in cervical cancer (2008), Cancer Sci., 99, 1401-1406.
[Bennett 2008] Bennett, A. Telomerase and other novel approaches to bladder cancer detection (2008), Clin. Lab. Sci., 21, 185-90.
[Baek 2008] Baek, S.H. When ATPases pontin and reptin met telomerase (2008), Dev. Cell, 14, 459-461.
[Bertil 2008] Bertil, E.; Bolzinger, M.A.; Andre, V.; Rousselle, P.; Damour, O. Expression of oestrogen-related receptor alpha in human epidermis (2008), Exp. Dermatol., 17, 208-213.
[Beatty 2008] Beatty, G.L.; Vonderheide, R.H. Telomerase as a universal tumor antigen for cancer vaccines (2008), Expert Rev. Vaccines, 7, 881-887.
[Bermudez 2008] Bermudez, Y.; Yang, H.; Cheng, J.Q.; Kruk, P.A. Pyk2/ERK 1/2 mediate Sp1- and c-Myc-dependent induction of telomerase activity by epidermal growth factor (2008), Growth Factors, 26, 1-11.
[Adachi 2008] Adachi, M.; Brenner, D.A. High molecular weight adiponectin inhibits proliferation of hepatic stellate cells via activation of adenosine monophosphate-activated protein kinase (2008), Hepatology, 47, 677-685.
[Ait-Mohand 2008] Ait-Mohand, H.; Bonmarchand, M.; Guiguet, M.; Slama, L.; Marguet, F.; Behin, A.; Amellal, B.; Bennai, Y.; Peytavin, G.; Calvez, V.; Pialoux, G.; Murphy, R.; Katlama, C. Viral efficacy maintained and safety parameters improved with a reduced dose of stavudine: a pilot study (2008), HIV Med., 9, 738-746.
[Agaimy 2008] Agaimy, A.; Pelz, A.F.; Wieacker, P.; Roessner, A.; Wuensch, P.H.; Schneider-Stock, R. Gastrointestinal stromal tumors of the vermiform appendix: clinicopathologic, immunohistochemical, and molecular study of 2 cases with literature review (2008), Hum. Pathol., 39, 1252-1257.
[Adekar 2008] Adekar, S.P.; Jones, R.M.; Elias, M.D.; Al-Saleem, F.H.; Root, M.J.; Simpson, L.L.; Dessain, S.K. A human monoclonal antibody that binds serotype A botulinum neurotoxin (2008), Hybridoma, 27, 11-17.
[Bartolo 2008] Bartolo, I.; Rocha, C.; Bartolomeu, J.; Gama, A.; Marcelino, R.; Fonseca, M.; Mendes, A.; Epalanga, M.; Silva, P.C.; Taveira, N. Highly divergent subtypes and new recombinant forms prevail in the HIV/AIDS epidemic in Angola: New insights into the origins of the AIDS pandemic (2008), Infect. Genet. Evol., 9, 672-682.
[Bourguignon 2008] Bourguignon, L.Y.; Peyrollier, K.; Xia, W.; Gilad, E. Hyaluronan-CD44 interaction activates stem cell marker Nanog, Stat-3-mediated MDR1 gene expression, and ankyrin-regulated multidrug efflux in breast and ovarian tumor cells (2008), J. Biol. Chem., 283, 17635-17651.
[Berletch 2008] Berletch, J.B.; Liu, C.; Love, W.K.; Andrews, L.G.; Katiyar, S.K.; Tollefsbol, T.O. Epigenetic and genetic mechanisms contribute to telomerase inhibition by EGCG (2008), J. Cell. Biochem., 103, 509-519.
[Bilate 2008] Bilate, A.M.; Teixeira, P.C.; Ribeiro, S.P.; Brito, T.; Silva, A.M.; Russo, M.; Kalil, J.; Cunha-Neto, E. Distinct outcomes of Trypanosoma cruzi infection in hamsters are related to myocardial parasitism, cytokine/chemokine gene expression, and protein expression profile (2008), J. Infect. Dis., 198, 614-623.
[Bedard 2008] Bedard, K.M.; Underbrink, M.P.; Howie, H.L.; Galloway, D.A. The E6 oncoproteins from human betapapillomaviruses differentially activate telomerase through an E6AP-dependent mechanism and prolong the lifespan of primary keratinocytes (2008), J. Virol., 82, 3894-3902.
[Arai 2008] Arai, M.; Kondoh, N.; Imazeki, N.; Hada, A.; Hatsuse, K.; Matsubara, O.; Yamamoto, M. The knockdown of endogenous replication factor C4 decreases the growth and enhances the chemosensitivity of hepatocellular carcinoma cells (2008), Liver Int., 29, 55-62.
[Balado 2008] Balado, M.; Osorio, C.R.; Lemos, M.L. Biosynthetic and regulatory elements involved in the production of the siderophore vanchrobactin in Vibrio anguillarum (2008), Microbiology, 154, 1400-1413.
[Botchkina 2008] Botchkina, I.L.; Rivadeneira, D.E.; Watkins, K.; Karpeh, M.S.; Botchkina, G.I. Clinical significance of telomerase activity in peritoneal disseminated cells: gastrointestinal cancers (2008), Mol. Med., 14, 45-54.
[Alves 2008] Alves, D.; Li, H.; Codrington, R.; Orte, A.; Ren, X.; Klenerman, D.; Balasubramanian, S. Single-molecule analysis of human telomerase monomer (2008), Nat. Chem. Biol., 4, 287-289.
[Anedchenko 2008] Anedchenko, E.; Oparina, N.; Dmitriev, A.; Krasnov, G.; Pavlova, L.; Alexandrova, N.; Kisseljov, F.; Senchenko, V. Activation of the hTERT expression in squamous cell cervical carcinoma is not associated with gene amplification (2008), Oncol. Rep., 20, 469-474.
[Azman 2008] Azman, B.Z.; Akhir, S.M.; Zilfalil, B.A.; Ankathil, R. Two cases of deletion 5p syndrome: one with paternal involvement and another with atypical presentation (2008), Singapore Med. J., 49, e98-e100.
[Antonitsis 2008] Antonitsis, P.; Ioannidou-Papagiannaki, E.; Kaidoglou, A.; Charokopos, N.; Kalogeridis, A.; Kouzi-Koliakou, K.; Kyriakopoulou, I.; Klonizakis, I.; Papakonstantinou, C. Cardiomyogenic potential of human adult bone marrow mesenchymal stem cells in vitro (2008), Thorac. Cardiovasc. Surg., 56, 77-82.
[Biray 2008] Biray, C.; Nizam, N.; Gunduz, C.; Sonmez, S.; Cavdar, C.; Saglam, F.; Atilla, K.; Camsari, T. Evaluation of telomerase activity in gingival fibroblasts of cyclosporine-treated patients (2008), Transplant. Proc., 40, 184-185.
[Tzertzinis 2008] Tzertzinis, G.; Tabor, S.; Nichols, N.M. RNA-dependent DNA polymerases (2008), Curr. Protoc. Mol. Biol., 3, 3.7.
[Konishi 2013] Konishi, A.; Shinomura, M.; Yasukawa, K. Enzymatic characterization of human immunodeficiency virus type 1 reverse transcriptase for use in cDNA synthesis (2013), Appl. Biochem. Biotechnol., 169, 77-87.
[Yasukawa 2012] Yasukawa, K.; Konishi, A.; Shinomura, M.; Nagaoka, E.; Fujiwara, S. Kinetic analysis of reverse transcriptase activity of bacterial family A DNA polymerases (2012), Biochem. Biophys. Res. Commun., 427, 654-658.
[Ndongwe 2012] Ndongwe, T.P.; Adedeji, A.O.; Michailidis, E.; Ong, Y.T.; Hachiya, A.; Marchand, B.; Ryan, E.M.; Rai, D.K.; Kirby, K.A.; Whatley, A.S.; Burke, D.H.; Johnson, M.; Ding, S.; Zheng, Y.M.; Liu, S.L.; Kodama, E.; Delviks-Frankenberry, K.A.; Pathak, V.K.; Mitsuya, H.; Parniak, M.A.; Singh, K.; Sarafianos, S.G. Biochemical, inhibition and inhibitor resistance studies of xenotropic murine leukemia virus-related virus reverse transcriptase (2012), Nucleic Acids Res., 40, 345-359.
[Baranauskas 2012] Baranauskas, A.; Paliksa, S.; Alzbutas, G.; Vaitkevicius, M.; Lubiene, J.; Letukiene, V.; Burinskas, S.; Sasnauskas, G.; Skirgaila, R. Generation and characterization of new highly thermostable and processive M-MuLV reverse transcriptase variants (2012), Protein Eng. Des. Sel., 25, 657-668.
[Konishi 2014] Konishi, A.; Hisayoshi, T.; Yokokawa, K.; Barrioluengo, V.; Menendez-Arias, L.; Yasukawa, K. Amino acid substitutions away from the RNase H catalytic site increase the thermal stability of Moloney murine leukemia virus reverse transcriptase through RNase H inactivation (2014), Biochem. Biophys. Res. Commun., 454, 269-274.